Organism: Homo sapiens

## Subunits
Ciliary neurotrophic factor (CNTF, UniProt P26441). CNTF is a survival factor for various neuronal cell types. Seems to prevent the degeneration of motor axons after axotomy.
Ciliary neurotrophic factor receptor subunit alpha (CNTFR, UniProt P26992). Binds to CNTF. The alpha subunit provides the receptor specificity.
Interleukin-6 receptor subunit beta (IL6ST, UniProt P40189). Signal-transducing molecule. The receptor systems for IL6, LIF, OSM, CNTF, IL11, CTF1 and BSF3 can utilize gp130 for initiating signal transmission. Binds to IL6/IL6R (alpha chain) complex, resulting in the formation of high-affinity IL6 binding sites, and transduces the signal. Does not bind IL6. May have a role in embryonic development (By similarity). The type I OSM receptor is capable of transducing OSM-specific signaling events.
Leukemia inhibitory factor receptor (LIFR, UniProt P42702). Signal-transducing molecule. May have a common pathway with IL6ST. The soluble form inhibits the biological activity of LIF by blocking its binding to receptors on target cells.

Enzyme or complex: CNTF-CNTFR-gp130-LIFR complex